Reaction: O2 + Reduced adrenal ferredoxin + Androst-4-ene-3,17-dione <-> H2O + Oxidized adrenal ferredoxin + 11beta-Hydroxyandrost-4-ene-3,17-dione (SABIO-RK)
Pathways: Steroid hormone biosynthesis
KEGG Reaction: R02725